Irani2015 - Genome-scale metabolic model of P.pastoris N-glycosylation (BioModels BIOMD0000001096): Lipoic acid metabolism
Organism: Komagataella pastoris
6 reactions and 3 genes.

- Octanoyl-[acp]_C8H15OSR + Apoprotein_NH2R → Acyl-carrier protein_HSR + Enzyme N6-(octanoyl)lysine in the mitochondrion. octanoyl-[acp]:protein N6-octanoyltransferase, encoded by PAS_chr1-1_0243.
- Enzyme N6-(octanoyl)lysine + 2 Sulfur_S + 2 S-Adenosyl-L-methionine_C15H22N6O5S → Enzyme N6-(lipoyl)lysine_C8H14NOS2R + 2 L-Methionine_C5H11NO2S + 2 5'-Deoxyadenosine_C10H13N5O3 in the mitochondrion. protein N6-(octanoyl)lysine:sulfur sulfurtransferase, encoded by PAS_chr1-4_0425.
- ATP_C10H16N5O13P3 + Lipoate_C8H14O2S2 → Diphosphate_H4O7P2 + Lipoyl-AMP_C18H26N5O8PS2 in the cytosol. ATP:lipoate adenylyltransferase, encoded by PAS_chr4_0691.
- Lipoyl-AMP_C18H26N5O8PS2 + Apoprotein_NH2R → AMP_C10H14N5O7P + Protein N6-(lipoyl)lysine_C8H14NOS2R in the cytosol. lipoate protein ligase, encoded by PAS_chr4_0691.
- Octanoyl-[acp]_C8H15OSR + 2 Sulfur_S + 2 S-Adenosyl-L-methionine_C15H22N6O5S → 2 L-Methionine_C5H11NO2S + 2 5'-Deoxyadenosine_C10H13N5O3 + Lipoyl-[acp]_C8H13OS3R in the mitochondrion. octanoyl-[acp]:sulfur sulfurtransferase, encoded by PAS_chr1-4_0425.
- Apoprotein_NH2R + Lipoyl-[acp]_C8H13OS3R → Enzyme N6-(lipoyl)lysine_C8H14NOS2R + Acyl-carrier protein_HSR in the mitochondrion. lipoyl-[acp]:protein N6-lipoyltransferase, encoded by PAS_chr1-1_0243.